sulfite oxidation III

Organisms with evidence: Allochromatium vinosum, Chlorobium limicola, endosymbiont of Riftia pachyptila, Thiobacillus denitrificans, Thiobacillus thioparus, Thiocapsa roseopersicina
Source: MetaCyc
The source copy stores no step order; order and directions below are inferred from shared metabolites.

Reactions in order:
1. H+ + sulfate + ATP <=> adenosine 5'-phosphosulfate + diphosphate (EC 2.7.7.4; SULFATE-ADENYLYLTRANS-RXN)
   enzyme: sulfate adenylyltransferase [Archaeoglobus fulgidus], encoded by sat (AF_1667); cofactors: Zn2+
   enzyme: sulfate adenylyltransferase [Arabidopsis thaliana], encoded by APS2 (At1g19920), APS1 (At3g22890); located in chloroplast
   enzyme: sulfate adenylyltransferase [Escherichia coli], encoded by cysD (b2752) + cysN (b2751); located in cytosol
   enzyme: sulfate adenylyltransferase [Homo sapiens], encoded by PAPSS1 (O43252), PAPSS2 (O95340)
   enzyme: sulfate adenylyltransferase [Saccharomyces cerevisiae], encoded by met3 (YJR010W); cofactors: Mg2+; inhibited by AMP (competitive), adenosine 5'-phosphosulfate (allosteric), hydrogen sulfide
   enzyme: sulfate adenylyltransferase, gene not recorded; cofactors: Zn2+, Co2+
   enzyme: sulfate adenylyltransferase [Arabidopsis thaliana], encoded by APS3 (At4g14680)
   enzyme: sulfate adenylyltransferase [endosymbiont of Riftia pachyptila], encoded by sat (Q54506)
   enzyme: ATP sulfurylase [Arabidopsis thaliana], encoded by APS4 (At5g43780)
   enzyme: sulfate adenylyltransferase, gene not recorded (protein sulfate adenylyltransferase large subunit + sulfate adenylyltransferase small subunit)
   enzyme: sulfate adenylyltransferase [Sinorhizobium meliloti], encoded by cysD (R00943) + cysN (R01111)
   enzyme: sulfate adenylyltransferase [Allochromatium vinosum], encoded by sat (Alvin_1118), cysD (D3RNJ5), cysN (D3RNJ6)
2. adenosine 5'-phosphosulfate + Reduced-AprM <=> sulfite + AMP + Oxidized-AprM + 2 H+ (EC 1.8.99.2; RXN-23218)
   enzyme: adenylylsulfate reductase, gene not recorded
3. Reduced-AprM + a menaquinone => Oxidized-AprM + a menaquinol (RXN-23217)
   enzyme: AprM:menaquinone reductase, gene not recorded

Genes (10): sat, APS2, cysD, cysN, PAPSS1, APS1, PAPSS2, met3, APS3, APS4

Identifier: PWY-5278
Pathway class: Sulfite Oxidation
Part of: superpathway of thiosulfate metabolism (Desulfovibrio sulfodismutans); superpathway of sulfur metabolism (Desulfocapsa sulfoexigens); superpathway of sulfide oxidation (phototrophic sulfur bacteria)
Linked pathways: sulfite -> sulfide oxidation III (siroheme sulfite reductase)
Expected taxonomic range: Bacteria
Key reactions: adenylylsulfate reductase
References: PMID 16084835, 24030319, 10940005, 11425697, 9308173, 11557133, 10939523, 14484819, 4972376, 10319472, 11513876, 14651972, 11685375

Summary:
General Background

Sulfite plays a key role in oxidative sulfur metabolism. It can derived from multiple sources: first, sulfite is the main intermediate in the oxidation of sulfur compounds to sulfate [PMID 11557133]. In purple sulfur bacteria such as Allochromatium vinosum, the oxidation of hydrogen sulfide and thiosulfate results in formation of intracellular sulfur globules, which are oxidized to sulfite by the Dsr system (see superpathway of sulfide oxidation (phototrophic sulfur bacteria)).

A second source for sulfite is the desulfonation of organic compounds by enzymes like EC 2.3.3.15, sulfoacetaldehyde acetyltransferase (Xsc) (see sulfoacetaldehyde degradation I).

A third source is extracellular sulfite retrieved from the environment. Free sulfite in the periplasm (which most likely exists as hydrogen sulfite) is bound to the SoxYZ protein complex in the form of [a SoxY protein]-L-cysteine-S-sulfinate. The binding acts to shield components of the periplasm from chemical reactions with sulfite, and may also be required for delivering the sulfite to a transporter that exports it into the cytoplasm for oxidation [PMID 24030319]. Some microorganisms (such as Sulfitobacter species) can use sulfite as their sole electron source [PMID 10319472].

Enzymes that catalyze the direct oxidation of sulfite to sulfate are molybdenum hydroxylases, and belong to the sulfite oxidase family, which includes both sulfite-oxidizing enzymes and plant assimilatory nitrate reductases (such as the sulfite oxidase of Arabidopsis thaliana col). The best characterized members of this family are sulfite oxidases from avian and mammalian sources. However, these enzymes differ from the bacterial enzymes in that they can use oxygen as an electron acceptor (see EC 1.8.3.1, sulfite oxidase).

Some sulfite oxidizing enzyme are located in the periplasm. The best characterized enzyme from this group is sulfite dehydrogenase (SOR) from Starkeya novella, which contains a molybdopyranopterin cofactor (see sulfite oxidation I (sulfite oxidoreductase)). Another well-characterized periplasmic enzyme is the Sox enzyme system (such as that from Paracoccus pantotrophus). It has been shown that this system can oxidize sulfite in vitro, but it is not clear whether it functions in vivo as a sulfite-oxidizing enzyme [PMID 10940005, 11425697]).

Other enzyme systems that oxidize sulfite are located in the cytoplasm. Two general mechanisms for sulfite oxidation in the cytoplasm have been described: a direct oxidation by a membrane-bound iron-sulfur molybdoprotein (this pathway) and an indirect, AMP-dependent oxidation via the intermediate adenosine 5'-phosphosulfate (APS) (see sulfite oxidation II and sulfite oxidation III) [PMID 11557133]. The direct oxidation route is much more prevalent, but the two mechanisms are present simultaneously in many organisms, including β and γ proteobacteria ( Thiobacillus thioparus, Allochromatium vinosum, Thiobacillus denitrificans, Beggiatoa), green sulfur bacteria ( Chlorobium), Gram-positive bacteria ( Sulfobacillus thermosulfidooxidans) and even archaea ( Acidianus ambivalens) [PMID 11557133].

While many organisms possess only the direct mechanism, the only examples for organisms that possess only the non-direct mechanism are found in the bacterial endosymbionts of invertebrates [Nelson95].

About This Pathway

Two variations are known for the non-direct sulfite oxidation pathway. Both variations share the same first step, the AMP-dependent oxidation of sulfite to adenosine 5'-phosphosulfate, which is catalyzed by the enzyme APS reductase. The pathways differ in the second step. In one variation (depicted here) the AMP moiety of APS is transferred to diphosphate by dissimilatory sulfate adenylyltransferase, generating sulfate and ATP, while in the other variation the AMP-moiety is transfered to phosphate by the enzyme adenylylsulfate:phosphate adenylyltransferase (APAT), generating sulfate and ADP (see sulfite oxidation II). The APS pathways can operate in both directions (see sulfate reduction IV (dissimilatory)), and were discovered originally in sulfate-reducing organisms [PMID 14484819]. When operating in sulfite oxidation mode, they result in substrate level phosphorylation, and may provide the bacteria with energy [PMID 4972376].

The oxidation of sulfite by the indirect pathway occurs in the cytoplasm. The first enzyme of the pathway, APS reductase, has been described as either a soluble enzyme, or a membrane bound enzyme. The other enzymes are soluble [PMID 11557133]. Even though the enzyme dissimilatory sulfate adenylyltransferase has only been isolated from few sulfur-oxidizers (but many sulfate-reducers), this pathway has been demonstrated in several slfur-oxidizing bacteria, including Allochromatium vinosum [PMID 10939523], Chlorobium limicola, Thiocapsa roseopersicina, Thiobacillus thioparus, and Thiobacillus denitrificans ( [PMID 11685375, 9308173, 11557133] and references therein).
